Text mining of the figure suggests these Homo sapiens genes: APOA1, PLTP, APC, LPL, MMP1, UCP1, ILK, UBC, AQP7

Caption: Differentially expressed gene distribution in rno03320 pathway. Differentially expressed genes in the in the ginsenoside-Rg3 treatment group compared with the DN control group were shown to be associated with the PPAR signaling pathway. Bright green, upregulated genes; pale green, species specific genes. PPAR, peroxisome proliferator-activated receptor.
Paper: Genomic expression profiling and bioinformatics analysis on diabetic nephrology with ginsenoside Rg3. Juan Wang, et al. Mol Med Rep. 2016 Aug;14(2):1162-1172. PMC4940079, F7
Pathway figure: Differentially expressed gene distribution in rno03320 pathway
